Reaction: NADH + H2O = 2 H(+) + AMP + reduced beta-nicotinamide D-ribonucleotide
Mass and charge balanced.
Compounds:
- NADH (MNXM10; chebi:57945), C21H27N7O14P2, charge -2, SMILES NC(=O)C1=CN([C@@H]2O[C@H](COP(=O)([O-])OP(=O)([O-])OC[C@H]3O[C@@H](N4C=NC5=C4N=CN=C5N)[C@H](O)[C@@H]3O)[C@@H](O)[C@H]2O)C=CC1
- H2O (WATER; mnx:WATER), H2O, charge 0, SMILES [H]O[H]
- H(+) (MNXM1; mnx:PROTON), H, charge 1, SMILES [H+]
- AMP (MNXM728294; chebi:456215), C10H12N5O7P, charge -2, SMILES NC1=NC=NC2=C1N=CN2[C@@H]1O[C@H](COP(=O)([O-])[O-])[C@@H](O)[C@H]1O
- reduced beta-nicotinamide D-ribonucleotide (MNXM7593; chebi:90832), C11H15N2O8P, charge -2, SMILES NC(=O)C1=CN([C@@H]2O[C@H](COP(=O)([O-])[O-])[C@@H](O)[C@H]2O)C=CC1

The same reaction in each source database:
- KEGG: NADH + H2O <=> AMP + NMNH
- MetaCyc: NADH + H2O => AMP + reduced beta-nicotinamide D-ribonucleotide + 2 H+
- Rhea: NADH + H2O = reduced beta-nicotinamide D-ribonucleotide + AMP + 2 H(+)
- SABIO-RK: NADH + H2O = AMP + Reduced nicotinamide nucleotide
- ModelSEED: H2O + NADH = AMP + 2 H+ + NMNH

Names: NADH phosphohydrolase; RXN0-4401.c; NAD(+) diphosphatase; 8-oxo-dGTP diphosphatase; nucleotide diphosphatase
EC numbers: 3.6.1.22 (NAD(+) diphosphatase); 3.6.1.55 (8-oxo-dGTP diphosphatase); 3.6.1.9 (nucleotide diphosphatase)
Source identifiers: KEGG R11104, MetaCyc RXN0-4401, Rhea 48868, SABIO-RK 10186, ModelSEED rxn26081
MetaNetX MNXR114405
